Type: synthetic organic

Targets:
Cav3.2 [Cacna1h] (channel blocker, pore blocker; pIC50 5.5; rat; PMID 29576117)
Cav3.3 [Cacna1i] (channel blocker, antagonist; pIC50 5.7; rat; PMID 29576117)

Ligand: 3β-OH